Enoxacin
Mus musculus, Comparative Toxicogenomics Database, MeSH D015365

Interactions in context:
- 7-nitroindazole inhibits the reaction [[Enoxacin co-treated with fenbufen] results in increased activity of NOS1 protein] (PMID 9623721)
- [Enoxacin co-treated with fenbufen] results in increased activity of NOS1 protein (PMID 9623721)
